OptFlux repository model iLB1027: Cofactor biosynthesis: Riboflavin biosynthesis
Organism: an organism that the file does not name
10 reactions and 9 genes.
The model file names no subsystems; reactions are grouped by the subsystem or pathway that their identifiers have in BiGG, VMH, KEGG or MetaCyc, so a group may be only a fragment of its pathway.

1. GTP cyclohydrolase II
   GTP + 3 H2O → Formate + 2 H+ + 2,5-Diamino-6-hydroxy-4-(5-phosphoribosylamino)-pyrimidine + Diphosphate  (chloroplast)
   Genes: G_307742

2. Diaminohydroxyphosphoribosylaminopyrimidine deaminase
   H+ + H2O + 2,5-Diamino-6-hydroxy-4-(5-phosphoribosylamino)-pyrimidine → NH4+ + 5-Amino-6-(5-phosphoribosylamino)uracil  (chloroplast)
   Genes: G_307683

3. 3,4-Dihydroxy-2-butanone-4-phosphate synthase, EC 4.1.99.12
   D-Ribulose 5-phosphate → Formate + H+ + 3,4-dihydroxy-2-butanone 4-phosphate  (chloroplast)
   Genes: G_307742

4. 6,7-dimethyl-8-ribityllumazine synthase
   4-(1-D-Ribitylamino)-5-aminouracil + 3,4-dihydroxy-2-butanone 4-phosphate → 6,7-Dimethyl-8-(1-D-ribityl)lumazine + 2 H2O + Phosphate  (chloroplast)
   Genes: G_309959

5. Riboflavin synthase
   2 6,7-Dimethyl-8-(1-D-ribityl)lumazine → 4-(1-D-Ribitylamino)-5-aminouracil + Riboflavin  (chloroplast)
   Genes: G_300489

6. Riboflavin kinase, EC 2.7.1.26
   ATP + Riboflavin → H+ + Flavin mononucleotide + ADP  (chloroplast)
   Genes: G_301860

7. FMN adenylyltransferase, EC 2.7.7.2
   H+ + ATP + Flavin mononucleotide → FAD, oxidized + Diphosphate  (chloroplast)
   Genes: G_310215

8. FAD diphosphatase, EC 3.6.1.18, 3.6.1.9
   H2O + FAD, oxidized → 2 H+ + Flavin mononucleotide + AMP  (chloroplast)
   Genes: G_300500

9. FMN acid phosphatase
   H2O + Flavin mononucleotide → Riboflavin + Phosphate  (chloroplast)
   Genes: G_303955

10. FAD reductase (NADPH)
   H+ + FAD, oxidized + NADPH → FADH2, reduced + NADP+  (chloroplast)
   Genes: G_302838